L-leucine(out) + L-arginine(in) + Na(+)(out) = L-leucine(in) + L-arginine(out) + Na(+)(in)
Rhea reaction RHEA:70831

Left side:
- L-leucine [L-leucine zwitterion] (outside): CHEBI:57427; formula C6H13NO2, charge 0; SMILES CC(C)C[C@H]([NH3+])C(=O)[O-]
- L-arginine [L-argininium(1+)] (inside): CHEBI:32682; formula C6H15N4O2, charge 1; SMILES NC(=[NH2+])NCCC[C@H]([NH3+])C(=O)[O-]
- Na(+) [sodium(1+)] (outside): CHEBI:29101; formula Na, charge 1; SMILES [Na+]
Right side:
- L-leucine [L-leucine zwitterion] (inside): CHEBI:57427; formula C6H13NO2, charge 0; SMILES CC(C)C[C@H]([NH3+])C(=O)[O-]
- L-arginine [L-argininium(1+)] (outside): CHEBI:32682; formula C6H15N4O2, charge 1; SMILES NC(=[NH2+])NCCC[C@H]([NH3+])C(=O)[O-]
- Na(+) [sodium(1+)] (inside): CHEBI:29101; formula Na, charge 1; SMILES [Na+]
Reaction SMILES (left to right): CC(C)C[C@H]([NH3+])C(=O)[O-].NC(=[NH2+])NCCC[C@H]([NH3+])C(=O)[O-].[Na+]>>CC(C)C[C@H]([NH3+])C(=O)[O-].NC(=[NH2+])NCCC[C@H]([NH3+])C(=O)[O-].[Na+]
Status: approved, transport across a membrane, chemically balanced.
Cross-references: Reactome R-HSA-379415.3; Reactome R-HSA-379426.3

Enzymes curated in Swiss-Prot (9 proteins, 6 organisms):
- Homo sapiens (Human): SLC7A6, Y+L amino acid transporter 2 (Q92536; experimental; PMID:10903140, PMID:16785209); SLC7A7, Y+L amino acid transporter 1 (Q9UM01; by similarity)
- Rattus norvegicus (Rat): Slc7a6, Y+L amino acid transporter 2 (D3ZMM8; by similarity); Slc7a7, Y+L amino acid transporter 1 (Q9R0S5; experimental; PMID:10777485)
- Danio rerio (Zebrafish) (Brachydanio rerio): slc7a6, Y+L amino acid transporter 2 (Q59I64; by similarity)
- Mus musculus (Mouse): Slc7a6, Y+L amino acid transporter 2 (Q8BGK6; by similarity); Slc7a7, Y+L amino acid transporter 1 (Q9Z1K8; by similarity)
- Xenopus laevis (African clawed frog): slc7a6, Y+L amino acid transporter 2 (A1L3M3; by similarity)
- Xenopus tropicalis (Western clawed frog) (Silurana tropicalis): slc7a6, Y+L amino acid transporter 2 (Q28I80; by similarity)

Literature: PMID:10903140, PMID:10777485
